multiple organisms: enzymatic reactions outside pathways, EC 3.12

Source: MetaCyc

Reactions:
- H2O + trithionate <=> H+ + sulfate + thiosulfate (EC 3.12.1.1; 3.12.1.1-RXN)
   enzyme: trithionate hydrolase, gene not recorded
